Pathway figure: Looking at the Future Through the Mother’s Womb: Gestational Diabetes and Offspring Fertility
Paper: Looking at the Future Through the Mother’s Womb: Gestational Diabetes and Offspring Fertility. Niharika Sinha, et al. Endocrinology. 2021 Dec;162(12):bqab209. PMC8520322, F2

Caption: During the prenatal stage, in the fetal ovary, gestational diabetes mellitus (GDM) associated in utero with high glucose and high insulin induces miR-101 expression and activates the PI3K/Akt pathway. Ezh2 gets inactivated by its phosphorylation at S21 by PI3K/Akt, while miR-101 permanently reduces Ezh2 levels, decreasing H3K27me3 expression, a repressive mark from the Cartpt promoter. Low Ezh2 levels triggers cAMP response element–binding protein–binding protein/p300 recruitment with an increase in H3K27ac, a gene activation mark on the Cartpt promoter. Moreover, in utero high glucose converts 5mC, a long-term gene silencing mark, through activation of ten-eleven translocation enzymes to 5hmc, an active transcriptional regulatory region, on CpG sites in the 5′ upstream sequence of the mouse Cartpt promoter. Cartpt promoter converts to a superpromoter in the presence of high expression of gene-activating marks and depletion of repressive marks and makes it more sensitive to leptin levels. Later in life, encounter with a slight increase in leptin levels increases CART expression that compromises reproductive health (adapted from Sinha et al) ().
